Operon: hpt
Organism: Escherichia coli K-12 MG1655
Source: RegulonDB 14.5
Location: 141431-141967, forward strand
Promoter sequences: the transcription start is the capital letter

Genes in order:
1. hpt (b0125): hypoxanthine phosphoribosyltransferase

Transcription units:
- hpt, from promoter hptp (sigma70), start -71 from hpt, sequence acaattcgagctttattaacagattccgcgaatgaatagttttactggtatactgcgtgtCttgcgctttgttgcggtgcc; activated by CRP-cyclic-AMP; repressed by IHF. Unrated evidence.
